Vezt (MGI:MGI:2143698)
Organism: Mus musculus
Type: Gene Ontology causal activity model

Annotated activities:
- Vezt acts causally upstream of or within cell-cell adhesion [PMID 16199027]
- Vezt acts causally upstream of or within chordate embryonic development [PMID 16199027]
- Vezt has protein binding; input Ush2a [PMID 17567809]
Other statements:
- Vezt (located in nucleus) [PMID 16199027]
- Vezt (located in plasma membrane) [PMID 16199027]
- Vezt (part of stereocilia ankle link complex) [PMID 17567809]